Prkci (MGI:MGI:99260)
GO-CAM causal activity model. Organism: Mus musculus.

Annotated activities:
- Prkci acts causally upstream of or within actin filament organization (occurs in fibroblast) [mutant phenotype: PMID 15322187]
- Prkci acts causally upstream of or within eye photoreceptor cell development (occurs in photoreceptor layer; results in development of eye photoreceptor cell) [mutant phenotype: PMID 16267237]
- Prkci acts causally upstream of or within establishment of apical/basal cell polarity (occurs in eye photoreceptor cell; occurs in photoreceptor layer) [mutant phenotype: PMID 16267237]
Other statements:
- Prkci (located in apical part of cell (part of epithelial cell; part of cerebral cortex)) [direct assay: PMID 14758363]
- Prkci (located in apical plasma membrane (part of neurecto-epithelial cell)) [direct assay: PMID 16892058]
- Prkci (located in brush border) [direct assay: PMID 33129760]
- Prkci (located in cytoplasm (part of 2-cell stage embryo)) [direct assay: PMID 10882525]
- Prkci (located in cytoplasm (part of 4-8 cell stage embryo)) [direct assay: PMID 10882525]
- Prkci (located in cytoplasm) [direct assay: PMID 14685273]
- Prkci (located in nucleus (part of 2-cell stage embryo)) [direct assay: PMID 10882525]
- Prkci (located in nucleus (part of 4-8 cell stage embryo)) [direct assay: PMID 10882525]